Reaction: H2O + 4,5-Dihydroisochorismate <-> Pyruvate + 2,3-Dihydroxy-6-cyclohexene-1-carboxylic acid (SABIO-RK)

Escherichia coli: isochorismatase (EC 3.3.2.1), entB (P0ADI4). Source: Subcloning of the enterobactin biosynthetic gene entB: expression, purification, characterization, and substrate specificity of isochorismatase (PMID 2139796).
  4,5-Dihydroisochorismate + H2O => Pyruvate + 2,3-Dihydroxy-6-cyclohexene-1-carboxylic acid; recombinant; pH 7.01, 37 °C; Km(4,5-Dihydroisochorismate) 2.3e-05 M, kcat/Km(4,5-Dihydroisochorismate) 2.167e+05 M^-1 s^-1, kcat 5.167 s^-1
  H2O + 4,5-Dihydroisochorismate => Pyruvate + 2,3-Dihydroxy-6-cyclohexene-1-carboxylic acid; inhibited by 3-((Carboxyethenyl)oxy)benzoic acid; rate law Competitive inhibition; recombinant; pH 7.01, 37 °C; Ki(3-((Carboxyethenyl)oxy)benzoic acid) 0.000135 M
  H2O + 4,5-Dihydroisochorismate => Pyruvate + 2,3-Dihydroxy-6-cyclohexene-1-carboxylic acid; inhibited by 3-((Carboxyethenyl)oxy)-6-hydroxy-1-benzoic acid; rate law Competitive inhibition; recombinant; pH 7.01, 37 °C; Ki(3-((Carboxyethenyl)oxy)-6-hydroxy-1-benzoic acid) 0.00204 M